MNXR104135: reaction in the MetaNetX namespace

Reaction: 4 CMP + S4l2n2bdl4fn4m2masn = 4 CMP-N-acetyl-beta-neuraminate + L2n2bdl4fn4m2masn
Not balanced or not checked.

The same reaction in each source database:
- BiGG S23TN19g: 4 H+ + 4 CMP C9H12N3O8P + S4l2n2bdl4fn4m2masn[g] = 4 CMP-N-acetylneuraminate + L2n2bdl4fn4m2masn[g]
